Atg9a (MGI:MGI:2138446)
Organism: Mus musculus
Type: Gene Ontology causal activity model

Annotated activities:
- Atg9a acts causally upstream of or within innate immune response (occurs in fibroblast) [PMID 19926846]
- Atg9a acts causally upstream of or within protein localization to Golgi apparatus (occurs in fibroblast; input Sting1) [PMID 19926846]
- Atg9a acts causally upstream of or within autophagy (occurs in fibroblast) [PMID 19926846]
- Atg9a acts causally upstream of or within negative regulation of interferon-beta production (occurs in macrophage) [PMID 24670807]
- Atg9a acts causally upstream of or within autophagosome assembly [PMID 22456507]
Other statements:
- Atg9a (located in autophagosome) [PMID 15755735]
- Atg9a (located in cytoplasm) [PMID 15755735]
- Atg9a (located in endosome) [PMID 23093945]
- Atg9a (located in late endosome) [GO_REF:0000008]
- Atg9a (located in not autophagosome membrane) [GO_REF:0000008]
- Atg9a (located in phagophore assembly site) [GO_REF:0000008]
- Atg9a (located in recycling endosome) [GO_REF:0000008]
- Atg9a (located in trans-Golgi network) [GO_REF:0000008]